Caption: Metabolic pathways for monomers derived from nonrelated and related carbon sources. (A) Production of SCL and MCL monomers from fatty acid biosynthesis via the overproduction of genetically engineered FabH proteins and PHA synthase. 1. Fatty acid biosynthesis pathway. 2. FabH catalyzes the condensation of malonyl-ACP and acetyl-CoA to form acetoacetyl-ACP. 3 and 4. FabH mediates the transacylase reaction. 5. PhaC catalyzes the PHA polymerization reaction. (B) The production of SCL and MCL monomers from the β-oxidation pathway. 1. The β-oxidation pathway of E. coli. 2. PhaJ catalyzes the conversion of enoyl-CoA to (R)-3-hydroxyacyl-CoA. 3. FabG catalyzes the reduction of 3-ketoacyl-CoA to (R)-3-hydroxyacyl-CoA. 4. PhaC catalyzes the PHA polymerization reaction.
Paper: Expression of 3-Ketoacyl-Acyl Carrier Protein Reductase (fabG) Genes Enhances Production of Polyhydroxyalkanoate Copolymer from Glucose in Recombinant Escherichia coli JM109. Christopher T. Nomura, et al. Appl Environ Microbiol. 2005 Aug;71(8):4297-4306. PMC1183366, F1
Pathway figure: Metabolic pathways for monomers derived from nonrelated and related carbon sources
